Iron-sulfur cluster biosynthesis in Saccharomyces cerevisiae (strain ATCC 204508 / S288c) (Baker's yeast)

Class: Cofactor biosynthesis

Member: Iron sulfur cluster assembly protein 1, mitochondrial, gene ISU1 (YPL135W), UniProt Q03020
  Cofactors: [2Fe-2S] cluster, Zn(2+)
  Location: Mitochondrion matrix
  Function: Scaffold protein for the de novo synthesis of iron-sulfur (Fe-S) clusters within mitochondria, which is required for maturation of both mitochondrial and cytoplasmic [2Fe-2S] and [4Fe-4S] proteins (PubMed:10588895, PubMed:12970193, PubMed:14741370, PubMed:15123690, PubMed:16341089, PubMed:27738674, PubMed:31040179). First, a [2Fe-2S] cluster is transiently assembled on the scaffold proteins ISU1 and ISU2 (PubMed:12970193, PubMed:16341089, PubMed:31040179). In a second step, the cluster is released from ISU1/ISU2, transferred to glutaredoxin GRX5, followed by the formation of mitochondrial [2Fe-2S] proteins, the synthesis of [4Fe-4S] clusters and their target-specific insertion into the recipient apoproteins (PubMed:12970193, PubMed:23615440). Cluster assembly on ISU1/ISU2 depends on the function of the cysteine desulfurase complex NFS1-ISD11, which serves as the sulfur donor for cluster synthesis, the iron-binding protein frataxin (YFH1) as the putative iron donor, and the electron transfer chain comprised of ferredoxin reductase ARH1 and ferredoxin YAH1, which receive their electrons from NADH (PubMed:12970193, PubMed:14741370, PubMed:16341089, PubMed:25358379, PubMed:31040179). Fe-S cluster release from ISU1/ISU2 is achieved by interaction with the Hsp70 chaperone SSQ1, assisted by the DnaJ-like co-chaperone JAC1 and the nucleotide exchange factor MGE1 (PubMed:14741370, PubMed:15123690, PubMed:16431909, PubMed:23615440, PubMed:31040179). ISU1 is the major isoform in yeast, while ISU2 is not detectable in cells grown to stationary phase (PubMed:10588895). Also involved in production of a sulfur precursor required for thiolation of cytoplasmic tRNAs (PubMed:31040179).
  Evidence for the pathway: experimental (PMID:10588895, PMID:15123690, PMID:15143178, PMID:16431909)
Member: Iron sulfur cluster assembly protein 2, mitochondrial, gene ISU2 (YOR226C), UniProt Q12056
  Cofactors: [2Fe-2S] cluster
  Location: Mitochondrion matrix
  Function: Scaffold protein for the de novo synthesis of iron-sulfur (Fe-S) clusters within mitochondria, which is required for maturation of both mitochondrial and cytoplasmic [2Fe-2S] and [4Fe-4S] proteins (By similarity). First, a [2Fe-2S] cluster is transiently assembled on the scaffold proteins ISU1 and ISU2 (By similarity). In a second step, the cluster is released from ISU1/ISU2, transferred to glutaredoxin GRX5, followed by the formation of mitochondrial [2Fe-2S] proteins, the synthesis of [4Fe-4S] clusters and their target-specific insertion into the recipient apoproteins (By similarity). Cluster assembly on ISU1/ISU2 depends on the function of the cysteine desulfurase complex NFS1-ISD11, which serves as the sulfur donor for cluster synthesis, the iron-binding protein frataxin (YFH1) as the putative iron donor, and the electron transfer chain comprised of ferredoxin reductase ARH1 and ferredoxin YAH1, which receive their electrons from NADH (By similarity). Fe-S cluster release from ISU1/ISU2 is achieved by interaction with the Hsp70 chaperone SSQ1, assisted by the DnaJ-like co-chaperone JAC1 and the nucleotide exchange factor MGE1 (PubMed:23615440). ISU1 is the major isoform in yeast, while ISU2 is not detectable in cells grown to stationary phase (PubMed:10588895). Also involved in production of a sulfur precursor required for thiolation of cytoplasmic tRNAs (PubMed:31040179).
  Evidence for the pathway: experimental (PMID:10588895, PMID:15143178)
